Biotin sulfone
KEGG compound C20387

Properties
* Formula: C10H16N2O5S
* Exact mass: 276.0780
* Mol weight: 276.31

Pathways
* Biotin metabolism (map00780)

Cross-references
* CAS: 40720-05-6
* PubChem: 163312125
